MBD2 (Homo sapiens): relations recorded in Comparative Toxicogenomics Database
Pathway Commons computed the links between genes from records about chemicals. Many just mean that two genes share a chemical or a treatment in the cited papers.

MBD2 has its expression controlled by INS [PMID 28628672]; NOG [PMID 27188386]; PARP1 [PMID 30448557].
MBD2 has its state changed by ADIPOQ [PMID 19081562, 20631324, 30684530]; AKR1C3 [PMID 19010312, 20036328, 20631324, 30684530]; BMP15 [PMID 20631324, 22366471, 30684530]; BMP2 [PMID 20631324, 23313114, 30684530]; CES1 [PMID 17464181, 17986852, 18499340]; CGA [PMID 19501113, 20378682, 20631324, 22451503, 30684530]; CGB3 [PMID 8263139, 18191855, 19368227, 20130263, 20631324, 22429990 and 3 more]; CGB5 [PMID 8263139, 18191855, 19368227, 20130263, 20631324, 22429990 and 3 more]; CGB8 [PMID 8263139, 18191855, 19368227, 20130263, 20631324, 22429990 and 3 more]; COMT [PMID 15288375, 20631324, 30684530]; CYP19A1 [PMID 9435150, 16024248, 16030167, 16054388, 16569475, 20631324 and 5 more]; CYP1A1 [PMID 20631324, 30684530, 31374317]; CYP1A2 [PMID 12814970, 30684530]; CYP1B1 [PMID 15479032, 30684530]; CYP2C19 [PMID 9714305, 20631324, 30684530]; ESR1 [PMID 16061840, 20631324, 30684530]; ESRRA [PMID 20351196, 20631324, 30684530]; FGF8 [PMID 20631324, 30684530]; FGF9 [PMID 20631324, 22798350, 30684530]; FSHB [PMID 8263139, 17028438, 18535249, 19081562, 19501113, 20631324 and 13 more]; GDF9 [PMID 20631324, 22366471, 30684530]; HSD17B1 [PMID 16054388, 18855374, 20631324, 30684530]; HSD17B12 [PMID 16166196, 17280614, 17641292, 20631324, 30684530]; HSD17B2 [PMID 16054388, 20631324, 30684530]; HSD17B4 [PMID 16054388, 20631324, 30684530].
MBD2 has its state changed by HSD17B7 [PMID 16054388, 20631324, 30684530]; IGF1 [PMID 17656051, 19081562, 20631324, 21239528, 21315524, 22798350 and 3 more]; IGF2 [PMID 20631324, 24055520, 30684530]; LHB [PMID 8263139, 19394185, 20631324, 23433069, 30684530]; NAMPT [PMID 20631324, 23315983, 30684530]; PRL [PMID 2943108, 12650681, 20631324, 30684530]; SLC22A6 [PMID 21244849, 30684530]; SULT1E1 [PMID 20631324, 30684530]; TGFB1 [PMID 18635743, 20631324, 30684530]; TNF [PMID 16030167, 20631324, 30684530].
MBD2 is affected by (+)-catechin [PMID 24763279]; 17beta-estradiol [PMID 20631324, 30684530]; 2,3,7,8-tetrachlorodibenzodioxine [PMID 20631324, 22197621]; 3-isobutyl-1-methyl-7H-xanthine [PMID 28628672]; 5-aza-2'-deoxycytidine [PMID 17464181, 17986852, 19221000]; Arsenic [PMID 25304211]; Arsenic Trioxide [PMID 22558281]; Resveratrol [PMID 20631324, 22197621]; S-Adenosyl-L-methionine [PMID 22558281]; acrolein [PMID 32699268, 32845096]; all-trans-retinoic acid [PMID 21934132]; alpha-pinene [PMID 32699268]; benzo[a]pyrene [PMID 27901495]; benzo[a]pyrene diol epoxide I [PMID 20382639]; bicalutamide [PMID 16631469]; bisphenol A [PMID 31601247]; bisphenol F [PMID 28628672]; caffeine [PMID 35688186]; coumarin [PMID 35688186]; dexamethasone [PMID 28628672]; dorsomorphin [PMID 27188386]; doxorubicin [PMID 29803840]; entinostat [PMID 27188386]; folic acid [PMID 17311948]; formaldehyde [PMID 21745553].
MBD2 is affected by fumonisin B1 [PMID 24280379]; genistein [PMID 19221000, 30684530]; hydroquinone [PMID 22245671, 30448557]; indometacin [PMID 28628672]; mercury dibromide [PMID 26272509, 27188386]; methyl methanesulfonate [PMID 23649840]; ozone [PMID 32699268, 32845096]; permethrin [PMID 37047231]; phenylmercury acetate [PMID 26272509, 27188386]; silicon dioxide [PMID 25351596]; sodium arsenite [PMID 32844245]; sulforaphane [PMID 30684530]; thimerosal [PMID 27188386]; trichostatin A [PMID 17986852, 24935251]; valproic acid [PMID 21427059, 23179753, 24383497, 26272509, 27188386]; volatile organic compound [PMID 32699268]; zebularine [PMID 19459041].
MBD2 is in a complex with BRCA1; BUB1B; CLDN3; COMT.